Organism: Mycolicibacterium gilvum (strain PYR-GCK) (Mycobacterium gilvum (strain PYR-GCK))

Member: Proteasome-associated ATPase, gene mpa (Mflv_3069), UniProt A4TB65
  Function: ATPase which is responsible for recognizing, binding, unfolding and translocation of pupylated proteins into the bacterial 20S proteasome core particle. May be essential for opening the gate of the 20S proteasome via an interaction with its C-terminus, thereby allowing substrate entry and access to the site of proteolysis. Thus, the C-termini of the proteasomal ATPase may function like a 'key in a lock' to induce gate opening and therefore regulate proteolysis.
  Evidence for the pathway: by sequence model
Member: Pup--protein ligase, gene pafA (Mflv_3089), UniProt A4TB47, EC 6.3.1.19
  ATP + [prokaryotic ubiquitin-like protein]-L-glutamate + [protein]-L-lysine = ADP + phosphate + N(6)-([prokaryotic ubiquitin-like protein]-gamma-L-glutamyl)-[protein]-L-lysine.
  Evidence for the pathway: by sequence model
Member: Proteasome subunit alpha, gene prcA (Mflv_3078), UniProt A4TB55
  Regulation: The formation of the proteasomal ATPase ARC-20S proteasome complex, likely via the docking of the C-termini of ARC into the intersubunit pockets in the alpha-rings, may trigger opening of the gate for substrate entry. Interconversion between the open-gate and close-gate conformations leads to a dynamic regulation of the 20S proteasome proteolysis activity.
  Location: Cytoplasm
  Function: Component of the proteasome core, a large protease complex with broad specificity involved in protein degradation.
  Evidence for the pathway: by sequence model
Member: Proteasome subunit beta, gene prcB (Mflv_3077), UniProt A4TB64, EC 3.4.25.1
  Cleavage of peptide bonds with very broad specificity.
  Regulation: The formation of the proteasomal ATPase ARC-20S proteasome complex, likely via the docking of the C-termini of ARC into the intersubunit pockets in the alpha-rings, may trigger opening of the gate for substrate entry. Interconversion between the open-gate and close-gate conformations leads to a dynamic regulation of the 20S proteasome proteolysis activity.
  Location: Cytoplasm
  Evidence for the pathway: by sequence model
Member: Prokaryotic ubiquitin-like protein Pup, gene pup (Mflv_3076), UniProt A4TB63
  Function: Protein modifier that is covalently attached to lysine residues of substrate proteins, thereby targeting them for proteasomal degradation. The tagging system is termed pupylation.
  Evidence for the pathway: by sequence model

Pathway: proteasomal Pup-dependent pathway (protein degradation) in Mycolicibacterium gilvum (strain PYR-GCK) (Mycobacterium gilvum (strain PYR-GCK)).
